SURVIVIN AND IAP PROTEINS IN CELL DEATH MECHANISMS
SURVIVIN AND IAP PROTEINS IN CELL DEATH MECHANISMS. Dario C. Altieri. Biochem J. ;430(2):199-205. PMC3198835, Figure 2

A pool of survivin is recruited to mitochondria, mostly of tumor cells and released in the cytosol in response to cell death stimuli. Mitochondrially released survivin forms a complex with XIAP that is negatively regulated by protein kinase A (PKA) phosphorylation of survivin on Ser20, and results in increased XIAP stability against proteasomal degradation, enhanced gene expression, i.e. NF-κB, and synergistic inhibition of effector and initiator caspases (a schematic diagram of caspase 9 is shown).

Automatic matches of the figure's words to Homo sapiens gene names (unchecked): PRKAR1A, CASP9, PRKAR1B, CASP8, CASP7, CASP12, PRKAR2A, PRKACA, CASP10, PRKACB, CASP6, CASP5, PRKACG, BIRC5, PRKAR2B, CASP3, XIAP, CASP14, CASP1, CASP4, CASP2
